MNXR151357: reaction in the MetaNetX namespace

Reaction: 2 PMF [side 1] + a ubiquinone [side 2] + 2 e(-) [side 2] = 2 PMF [side 2] + a ubiquinol [side 2]
Not balanced or not checked. Transport between compartments.
Compounds:
- PMF (MNXM01; mnx:PMF), H, charge 1, SMILES [H+]
- a ubiquinone (MNXM731778; metacycM:Ubiquinones), C14H17O4*, charge 0, SMILES [*]C/C(C)=C/CC1=C(C)C(=O)C(OC)=C(OC)C1=O
- e(-) (MNXM861; chebi:10545)
- a ubiquinol (MNXM732273; metacycM:Ubiquinols), C14H19O4*, charge 0, SMILES [*]C/C(C)=C/CC1=C(C)C(O)=C(OC)C(OC)=C1O

The same reaction in each source database:
- MetaCyc TRANS-RXN0-237: a ubiquinone [inside] + 2 H+ [outside] + 2 E- [inside] => a ubiquinol [inside]
